Automatic matches of the figure's words to Homo sapiens gene names (unchecked): FAS, PPARA, CD36

Caption: Metabolitin regulates the protein expressions of lipid metabolism through activating the NT-AMPK signaling pathway.
Paper: A Novel Identified Peptide Hormone “Metabolitin” Attenuates Lipid Absorption in the Small Intestine of Diabetic Mice with Nonalcoholic Fatty Liver Disease by Regulating Neurotensin and AMPK Signaling Pathway. Peng Xu, et al. Evid Based Complement Alternat Med. 2021;2021:8386848. PMC8492287, F6
Pathway figure: Novel Identified Peptide Hormone “Metabolitin” Attenuates Lipid Absorption in the Small Intestine of Diabetic Mice with Nonalcoholic Fatty Liver Disease by Regulating Neurotensin and AMPK Signaling Pathway
